HTR2B-HTR2C complex
Homo sapiens, CORUM

Although heterodimerization with 5-hydroxytryptamine receptor 2C (5-HT2C) does not alter 5-HT2C G(alpha)q-dependent inositol phosphate signaling, 5-HT2A or 5-HT2B receptor-mediated signaling was totally blunted. This feature can be explained by a dominance of 5-HT2C on 5-HT2A and 5-HT2B receptor binding; in 5-HT2C-containing heterodimers, ligands bind and activate the 5-HT2C protomer exclusively. This dominant effect on the associated protomer was also observed in neurons, supporting the physiological relevance of 5-HT2 receptor heterodimerization in vivo (PMID: 28258217).

Functions: G protein-coupled receptor signaling pathway; serotonin receptor signaling pathway
Cell line: HEK293 cells
Purification: bioluminescence resonance energy transfer; coimmunoprecipitation
Reference: PMID 28258217

Subunits (2):
- HTR2B (5-hydroxytryptamine receptor 2B): 5-hydroxytryptamine receptor 2B
- HTR2C (5-hydroxytryptamine receptor 2C): 5-hydroxytryptamine receptor 2C
